MNXR135222: R03257

Reaction: AH2 + D-Galacturonolactone = L-galactono-1,4-lactone + A
Not balanced or not checked.
Compounds:
- AH2 (MNXM1102421; seedM:cpd11610)
- D-Galacturonolactone (MNXM1105902; keggC:C06430), C6H8O6, charge 0, SMILES O=C[C@H](O)[C@H]1OC(=O)[C@@H](O)[C@@H]1O
- L-galactono-1,4-lactone (MNXM1105119; chebi:17464), C6H10O6, charge 0, SMILES O=C1O[C@H]([C@@H](O)CO)[C@@H](O)[C@@H]1O
- A (MNXM35; chebi:13193), H4*, charge 0, SMILES [H][*]([H])([H])[H]

The same reaction in each source database:
- ModelSEED rxn06350 (R03257): L-Galactono-1,4-lactone + A = D-Galacturonolactone + AH2
